Organism: Homo sapiens

Complexes listed under this subunit:
1. [this subunit] x4 [PDB; PDB:3jyh, PDB:4ebb, PDB:3n0t]

Subunit: DPP7